Caption: Overview of the flavonoid and isoflavonoid pathways in Lotus japonicus. 4CL, 4-coumarate:CoA ligase; 2’OMT, 2’-O-methyltransferase; I2’H, isoflavone-2’-hydroxylase; ANR, anthocyanidin reductase; ANS, anthocyanidin synthase; C4H, cinnamic acid 4-hydroxylase; CHI, chalcone isomerase; DMID, 7,2’-dihydroxy-4’-O-methoxyisoflavanol dehydratase (syn. pterocarpan synthase); CHS, chalcone synthase; DFR, dihydroflavonol 4-reductase; F3H, flavanone 3-hydroxylase; F3’H, flavanone 3’-hydroxylase; FLS, flavonol synthase; HID, 2-hydroxyisoflavanone dehydratase; HI4’OMT, 2-hydroxyisoflavanone 4’-O-methyltransferase; IFR, isoflavone reductase; IFS, 2-hydroxyisoflavanone synthase; LAR, leucoanthocyanidin reductase; PAL, phenylalanine ammonia lyase; PKR, polyketide reductase (syn. chalcone reductase); PTR, pterocarpan reductase; VR, vestitone reductase. Purple color: enzymes of general phenylpropanoid pathway; grey color: enzymes of flavonoid pathway; blue color: enzymes of isoflavonoid pathway. Dashed arrows represent multiple biosynthetic steps. Trivial names of compounds are presented if they are commonly used; the others are presented by their semi-systematic names. Semi-systematic names and chemical structures of the referred flavonoids and isoflavonoids are attached online in . The names underlined in bold highlight most abundant isoflavonoids found in L. japonicus according to our data [].
Paper: Flavonoids and Isoflavonoids Biosynthesis in the Model Legume Lotus japonicus; Connections to Nitrogen Metabolism and Photorespiration. Margarita García-Calderón, et al. Plants (Basel). 2020 Jun;9(6):774. PMC7357106, F1
Pathway figure: Flavonoid and isoflavonoid pathways in Lotus japonicus
